EC 2.6.1.63: kynurenine-glyoxylate transaminase (BRENDA)
Reaction: L-kynurenine + glyoxylate = 4-(2-aminophenyl)-2,4-dioxobutanoate + glycine
Class: Transferases > Transferring nitrogenous groups > Transaminases
Synonyms: aminotransferase, kynurenine-glyoxylate
BRENDA pathways: tryptophan metabolism
KEGG pathways: Tryptophan metabolism
MetaCyc pathways: L-tryptophan degradation XI (mammalian, via kynurenine)

Harada, I.; Noguchi, T.; Kido, R. Purification and characterization of aromatic-amino-acid-glyoxylate aminotransferase from monkey and rat liver (1978), Hoppe-Seyler's Z. Physiol. Chem., 359, 481-488.
Organisms: Macaca fuscata, Rattus norvegicus, Rattus norvegicus Donryu
Protein: Blyth monkey [Macaca fuscata]; Donryu strain [Rattus norvegicus, Rattus norvegicus Donryu]
Natural substrates and products: L-kynurenine + glyoxylate -> 4-(2-aminophenyl)-2,4-dioxobutanoate + glycine (glucagon inducible enzyme) [Rattus norvegicus, Macaca fuscata, Rattus norvegicus Donryu]
Substrates and products: 5-hydroxytryptophan + glyoxylate -> 3-(5-hydroxyindole)-2-oxopropanoate + glycine [Rattus norvegicus, Macaca fuscata]; histidine + glyoxylate -> 3-(1H-imidazol-4-yl)-2-oxopropanoate + glycine [Rattus norvegicus, Macaca fuscata]; L-kynurenine + 2-oxoglutarate -> 4-(2-aminophenyl)-2,4-dioxobutanoate + L-glutamate [Rattus norvegicus]; L-kynurenine + 4-methylsulfanyl-2-oxobutanoate -> 4-(2-aminophenyl)-2,4-dioxobutanoate + L-methionine [Rattus norvegicus, Macaca fuscata, Rattus norvegicus Donryu]; L-kynurenine + glyoxylate -> 4-(2-aminophenyl)-2,4-dioxobutanoate + glycine [Rattus norvegicus, Macaca fuscata, Rattus norvegicus Donryu]; L-kynurenine + hydroxypyruvate -> 4-(2-aminophenyl)-2,4-dioxobutanoate + L-serine [Rattus norvegicus, Macaca fuscata, Rattus norvegicus Donryu]; L-kynurenine + pyruvate -> 4-(2-aminophenyl)-2,4-dioxobutanoate + L-alanine [Rattus norvegicus, Macaca fuscata, Rattus norvegicus Donryu]; phenylalanine + glyoxylate -> phenylpyruvate + glycine [Rattus norvegicus, Macaca fuscata]; tryptophan + glyoxylate -> 3-indole-2-oxopropanoate + glycine [Rattus norvegicus, Macaca fuscata]; tyrosine + glyoxylate -> 3-(4-hydroxyphenyl)-2-oxopropanoate + glycine [Rattus norvegicus, Macaca fuscata]
Cofactors: pyridoxal 5'-phosphate (requirement, tightly bound) [Rattus norvegicus, Macaca fuscata]
Inhibitors (-): hydroxylamine [Macaca fuscata, Rattus norvegicus]; Isonicotinic hydrazide [Macaca fuscata, Rattus norvegicus]; KCN [Macaca fuscata, Rattus norvegicus]; Semicarbazide [Macaca fuscata, Rattus norvegicus]
KM: 0.4 mM for glyoxylate [Macaca fuscata]; 0.5 mM for glyoxylate [Rattus norvegicus]; 1.2 mM for L-kynurenine [Rattus norvegicus]; 1.5 mM for L-kynurenine [Macaca fuscata]
Localisation: mitochondrion [Rattus norvegicus, Macaca fuscata]
Source tissue: liver [Rattus norvegicus, Macaca fuscata]
Subunits: dimer (2 * 40000, SDS-PAGE) [Rattus norvegicus, Macaca fuscata]
Molecular weight: 40000 Da (2 * 40000, SDS-PAGE) [Rattus norvegicus, Macaca fuscata]; 80000 Da (gel filtration) [Rattus norvegicus, Macaca fuscata]
Temperature optimum: 37 °C (assay at) [Rattus norvegicus, Macaca fuscata]
Thermal stability: 70 °C (t1/2: 25 min) [Rattus norvegicus]
Storage: -20°C, in 50 mM potassium phosphate buffer, pH 7.5, 0.2 mM pyridoxal 5-phosphate, 5 mM 2-mercaptoethanol, 20% glycerol, at least 4 weeks [Macaca fuscata]; -20°C, in 50 mM potassium phosphate buffer, pH 7.5, 0.2 mM pyridoxal 5-phosphate, 5 mM 2-mercaptoethanol, 20% glycerol, at least 7 weeks [Rattus norvegicus]; 0-4°C, in 50 mM potassium phosphate buffer, pH 7.5, 0.2 mM pyridoxal 5-phosphate, 5 mM 2-mercaptoethanol, 20% glycerol, 2 weeks [Macaca fuscata]; 0-4°C, in 50 mM potassium phosphate buffer, pH 7.5, 0.2 mM pyridoxal phosphate, 5 mM mercaptoethanol, 20% glycerol, 3 weeks [Rattus norvegicus]

Harada, I. Glucagon inducible kynurenine aminotransferase (1980), Wakayama Igaku, 31, 61-68.
Organisms: Macaca fuscata, Rattus norvegicus, Rattus norvegicus Donryu
Protein: Donryu strain [Rattus norvegicus, Rattus norvegicus Donryu]
Natural substrates and products: L-kynurenine + glyoxylate -> 4-(2-aminophenyl)-2,4-dioxobutanoate + glycine (glucagon inducible enzyme) [Rattus norvegicus, Macaca fuscata, Rattus norvegicus Donryu]
Substrates and products: 5-hydroxytryptophan + glyoxylate -> 3-(5-hydroxyindole)-2-oxopropanoate + glycine [Rattus norvegicus, Macaca fuscata]; histidine + glyoxylate -> 3-(1H-imidazol-4-yl)-2-oxopropanoate + glycine [Rattus norvegicus, Macaca fuscata]; L-kynurenine + 2-oxoglutarate -> 4-(2-aminophenyl)-2,4-dioxobutanoate + L-glutamate [Rattus norvegicus, Rattus norvegicus Donryu]; L-kynurenine + glyoxylate -> 4-(2-aminophenyl)-2,4-dioxobutanoate + glycine [Rattus norvegicus, Macaca fuscata, Rattus norvegicus Donryu]; phenylalanine + glyoxylate -> phenylpyruvate + glycine [Rattus norvegicus, Macaca fuscata, Rattus norvegicus Donryu]; tryptophan + glyoxylate -> 3-indole-2-oxopropanoate + glycine [Rattus norvegicus, Macaca fuscata]; tyrosine + glyoxylate -> 3-(4-hydroxyphenyl)-2-oxopropanoate + glycine [Rattus norvegicus, Macaca fuscata, Rattus norvegicus Donryu]
Localisation: mitochondrion [Rattus norvegicus, Macaca fuscata]
Source tissue: liver [Rattus norvegicus, Macaca fuscata]
Molecular weight: 80000 Da (gel filtration) [Rattus norvegicus, Macaca fuscata]
pH optimum: pI: 8.0 [Rattus norvegicus, Macaca fuscata]; 8-8.5 [Rattus norvegicus, Macaca fuscata]

Canavesi, R.; Miggiano, R.; Stella, M.; Galli, U.; Rossi, F.; Rizzi, M.; Del Grosso, E. Study of Anopheles gambiae 3-hydroxykynurenine transaminase activity and inhibition by LC-MS/MS method (2019), J. Pharm. Biomed. Anal., 173, 154-161 .
Organisms: Anopheles gambiae
Natural substrates and products: 3-hydroxykynurenine + glyoxylate -> xanthurenic acid + glycine
Cofactors: pyridoxal 5'-phosphate
Names used: 3-HKT; 3-hydroxykynurenine transaminase